Insight into dynamic and steady-state active sites for nitrogen activation to ammonia by cobalt-based catalyst
Insight into dynamic and steady-state active sites for nitrogen activation to ammonia by cobalt-based catalyst. Xiuyun Wang, et al. Nat Commun. 2020;11:653. PMC6994663, F5

a Changes of free energy for the formation of NH3 on Co–N–C; b NH3synthesis pathway on single Co sites in the form of steady-state Co1–N3.5 (A represents the active sites); c NH3 production on dynamic cyclic sites via chemical-looping pathway (x is in the range of 0 < x ≤ 1.5 and VN* stands for an anionic nitrogen vacancy; herein CoN6/C only represents the molar ratio of each element in the Co–N–C catalyst).

Automatic matches of the figure's words to Homo sapiens gene names (unchecked): PAX6
